Organism: Homo sapiens

Regulation collected from pathway and interaction resources:
- FGF21 (Fibroblast growth factor 21) acts on [this gene product] [CellTalkDB, HINT, HPRD; PMID 22442730, 19059246, 29342135]
- FGF19 (Fibroblast growth factor 19) acts on [this gene product] [CellTalkDB, EMBRACE, Fantom5, HINT, Ramilowski2015, connectomeDB2020, iTALK, talklr; PMID 22442730, 30944224]
- hsa-miR-34a targets the mRNA of [this gene product] [miRTarBase; PMID 22988100]

Intercellular roles and location: cell surface, cell surface ligand, extracellular, intracellular, plasma membrane, plasma membrane transmembrane, receptor, receptor regulator, transmembrane, transmembrane predicted

Target: KLB
Identifier: Q86Z14
Protein name: Beta-klotho